Rosiglitazone
Cavia, Comparative Toxicogenomics Database, MeSH D000077154

Interactions in context:
- Rosiglitazone inhibits the reaction [Albuterol results in decreased expression of ADRB2 protein] (PMID 20840543)
